Enzyme: PR:P12931
Species: Homo sapiens
Database: iPTMnet

Substrates (phosphorylation sites) (1):
- CTNNB1 (catenin beta 1): Y654 (PRO); PMID 23640056
